Putrescine biosynthesis I

Organism: Oryza sativa
Source: Plant Reactome R-OSA-1119447; GO: obsolete putrescine biosynthetic process from arginine (GO:0033388)

putrescine biosynthesis I
Developed by Gramene.org

Part of: Amine and polyamine biosynthesis

Steps in order:

Step 1: Arginine decarboxylase
Inputs: L-Arg
Outputs: CO2 + AGM
Location: cytosol
Enzyme or catalyst: arginine decarboxylase, arginine decarboxylase activity (EC 4.1.1.19)
Where:
  L-Arg = L-argininium(1+)
  AGM = agmatinium(2+)
  arginine decarboxylase = any of arginine decarboxylase (LOC_OS08G33620.1) (OsJ_27424), pyridoxal-dependent decarboxylase protein (LOC_OS06G04070.1) (ADC1), pyridoxal-dependent decarboxylase protein (LOC_OS04G01690.1) (ADC2)
Leads to: step 2
Leads on, in another pathway, to: Agmatine deiminase (in Putrescine biosynthesis II)

Step 2: Agmatinase
Inputs: H2O + AGM
Outputs: Urea + Putrescine
Location: cytosol
Where:
  Putrescine = 1,4-butanediammonium
Leads on, in another pathway, to: Spermidine synthase (in Spermidine biosynthesis)

Members (3): ADC1, ADC2, OsJ_27424